Organism: Mus musculus
Source: miRTarBase
Content: experimentally tested microRNA to target interactions; genes are those of the organism named

Repressed targets with strong evidence (1):
- Bmp2 (bone morphogenetic protein 2): Luciferase reporter assay, Western blotting, Immunoprecipitaion (IP), qRT-PCR, In situ hybridization; PMID 32226305

microRNA: mmu-miR-6979-3p
